RARB: innate immunity interactions
Curated in InnateDB. Organism: Homo sapiens.

- RXRA physically associates with RARB promoter (physical association; RARB DNA). chromatin immunoprecipitation assay, epithelial cell, medullary breast carcinoma cell, PMID 20102612